LDLRAD3, low density lipoprotein receptor class A domain containing 3 (Homo sapiens)
============================================================

Lipid-related gene in the LIPID MAPS Proteome Database (LMP004582). Gene ID 143458. UniProt Q86YD5.

Synonyms: LRAD3
Alternate names: low-density lipoprotein receptor class A domain-containing protein 3
Map Location: 11p13
Function: May influence APP processing, resulting in a decrease in sAPP-alpha production and increased amyloidogenic P3 peptide production.
Similarity: Belongs to the LDLR family.
Similarity: Contains 3 LDL-receptor class A domains.
Subcellular Location: Cell membrane ; Single-pass type I membrane protein .
Subunit: Interacts with APP precursor C-terminus.
Tissue Specificity: Expressed at high levels in brain, lung, skeletal muscle, and pancreas. Expressed at moderate levels in heart, placenta, and kidney but not detected in the liver.
GO function: beta-amyloid binding (IEA)
GO process: receptor-mediated endocytosis (IEA); regulation of protein processing (IEA)
GO component: cell junction (IDA); integral component of membrane (IEA); plasma membrane (IEA)
Domains: Low-density lipoprotein (LDL) receptor class A, conserved site; Low-density lipoprotein (LDL) receptor class A repeat